Pathway figure: AKT signaling pathway
Paper: JAK-STAT and AKT pathway-coupled genes in erythroid progenitor cells through ontogeny. Vladan P Cokic, et al. J Transl Med. 2012;10:116-116. PMC3412720, F4
Possible Homo sapiens genes, matched automatically to the figure's text: PIK3CG, PPP2CA, PDPK1, IKBKG, NFKB1, CHUK, NFKBIA, AKT1, HSP90AA1, YWHAH

Caption: AKT signaling pathway. The expression of genes linked to AKT signaling pathway through ontogeny. (+p) phosphorylation, → stimulation, → translocation.
